Data on one enzyme class from the literature (BRENDA)
Reaction: 2-hydroxy-5-methyl-1-naphthoate + 2 reduced ferredoxin [iron-sulfur] cluster + 2 H+ + O2 = 2,7-dihydroxy-5-methyl-1-naphthoate + 2 oxidized ferredoxin [iron-sulfur] cluster + H2O
Natural substrates and products in Streptomyces carzinostaticus: 2-hydroxy-5-methyl-1-naphthoate + 2 reduced ferredoxin [iron-sulfur] cluster + 2 H+ + O2 -> 2,7-dihydroxy-5-methyl-1-naphthoate + 2 oxidized ferredoxin [iron-sulfur] cluster + H2O (the enzyme is involved in the biosynthesis of the enediyne antibiotic neocarzinostatin) [Hang 2010]
Substrates and products in Streptomyces carzinostaticus: 2-hydroxy-5-methyl-1-naphthoate + 2 reduced ferredoxin [iron-sulfur] cluster + 2 H+ + O2 -> 2,7-dihydroxy-5-methyl-1-naphthoate + 2 oxidized ferredoxin [iron-sulfur] cluster + H2O [Hang 2010]
Cofactors in Streptomyces carzinostaticus: cytochrome P-450 (a heme-thiolate protein) [Hang 2010]
Cloning in Streptomyces carzinostaticus: heterologous expression of the gene together with ncsB and ncsB1 in Streptomyces lividans TK24 [Hang 2010]
Natural substrates and products in Streptomyces carzinostaticus ATCC 15944: 2-hydroxy-5-methyl-1-naphthoate + 2 reduced ferredoxin [iron-sulfur] cluster + 2 H+ + O2 -> 2,7-dihydroxy-5-methyl-1-naphthoate + 2 oxidized ferredoxin [iron-sulfur] cluster + H2O (the enzyme is involved in the biosynthesis of the enediyne antibiotic neocarzinostatin) [Hang 2010]
Substrates and products in Streptomyces carzinostaticus ATCC 15944: 2-hydroxy-5-methyl-1-naphthoate + 2 reduced ferredoxin [iron-sulfur] cluster + 2 H+ + O2 -> 2,7-dihydroxy-5-methyl-1-naphthoate + 2 oxidized ferredoxin [iron-sulfur] cluster + H2O [Hang 2010]

Enzyme: EC 1.14.15.31: 2-hydroxy-5-methyl-1-naphthoate 7-hydroxylase.
Class: Oxidoreductases > Acting on paired donors, with incorporation or reduction of molecular oxygen > With reduced iron-sulfur protein as one donor, and incorporation of one atom of oxygen into the other donor
Synonyms: EC 1.14.99.49, NcsB3
Protein in Streptomyces carzinostaticus: ncsB3 (Q84HB6) [Hang 2010]
Names used in Streptomyces carzinostaticus: NcsB3 [Hang 2010]
Protein in Streptomyces carzinostaticus ATCC 15944: ncsB3 (Q84HB6) [Hang 2010]

References:
[Hang 2010] Hang, V.T.T.; Oh, T.J.; Yamaguchi, T.; Sohng, J.K. In vivo characterization of NcsB3 to establish the complete biosynthesis of the naphthoic acid moiety of the neocarzinostatin chromophore (2010), FEMS Microbiol. Lett., 311, 119-125.